Reaction: adenosine in double-stranded RNA + H2O = inosine in double-stranded RNA + NH4(+)
Not balanced or not checked.

The same reaction in each source database:
- Rhea: adenosine in double-stranded RNA + H2O + H(+) = inosine in double-stranded RNA + NH4(+)

Names: double-stranded RNA adenine deaminase
EC numbers: 3.5.4.37 (double-stranded RNA adenine deaminase)
Source identifiers: Rhea 10120
MetaNetX MNXR165390
